Reaction: H2O + DHTGFL-pT-E-pY-VATR <-> Phosphate + DHTGFLTE-pY-VATR (SABIO-RK)

Salmonella typhimurium: Acting on phosphates (EC 4.2.3), spvC (P0A2M9). Source: Structural insights into the enzymatic mechanism of the pathogenic MAPK phosphothreonine lyase (PMID 18060821).
  - DHTGFL-pT-E-pY-VATR + H2O => Phosphate + DHTGFLTE-pY-VATR; rate law Michaelis-Menten; recombinant; pH 8.5, 22 °C; Vmax 0.0003787 ± 6.333e-06 mol s^-1 g^-1, Km(DHTGFL-pT-E-pY-VATR) 5.22e-05 ± 2e-06 M, kcat/Km(DHTGFL-pT-E-pY-VATR) 2.033e+05 ± 4347 M^-1 s^-1, kcat 10.6 ± 0.18 s^-1
  - DHTGFL-pT-E-pY-VATR + H2O => Phosphate + DHTGFLTE-pY-VATR
  - DHTGFL-pT-E-pY-VATR + H2O => DHTGFLTE-pY-VATR + Phosphate
  - H2O + DHTGFL-pT-E-pY-VATR => DHTGFLTE-pY-VATR + Phosphate
  - H2O + DHTGFL-pT-E-pY-VATR => DHTGFLTE-pY-VATR + Phosphate; rate law Michaelis-Menten; recombinant; pH 7, 22 °C; Km(DHTGFL-pT-E-pY-VATR) 3.72e-05 ± 4.1e-06 M, kcat 1.06 ± 0.04 s^-1
  - H2O + DHTGFL-pT-E-pY-VATR => Phosphate + DHTGFLTE-pY-VATR; rate law Michaelis-Menten; recombinant; pH 7.5, 22 °C; kcat 1.94 ± 0.01 s^-1, Km(DHTGFL-pT-E-pY-VATR) 2.4e-05 ± 2.8e-06 M
  - DHTGFL-pT-E-pY-VATR + H2O => DHTGFLTE-pY-VATR + Phosphate; rate law Michaelis-Menten; recombinant; pH 8, 22 °C; Km(DHTGFL-pT-E-pY-VATR) 2.68e-05 ± 2.6e-06 M, kcat 4.76 ± 0.04 s^-1
  - H2O + DHTGFL-pT-E-pY-VATR => DHTGFLTE-pY-VATR + Phosphate; rate law Michaelis-Menten; recombinant; pH 8.5, 22 °C; kcat 8.39 ± 0.13 s^-1, Km(DHTGFL-pT-E-pY-VATR) 4.96e-05 ± 1.9e-06 M
  - DHTGFL-pT-E-pY-VATR + H2O => Phosphate + DHTGFLTE-pY-VATR; rate law Michaelis-Menten; recombinant; pH 9, 22 °C; Km(DHTGFL-pT-E-pY-VATR) 0.00014 ± 5.4e-06 M, kcat 22.6 ± 0.47 s^-1
  - DHTGFL-pT-E-pY-VATR + H2O => DHTGFLTE-pY-VATR + Phosphate; rate law Michaelis-Menten; recombinant; pH 9.25, 22 °C; Km(DHTGFL-pT-E-pY-VATR) 0.000206 ± 6.1e-06 M, kcat 32 ± 1.4 s^-1
  - DHTGFL-pT-E-pY-VATR + H2O => DHTGFLTE-pY-VATR + Phosphate; rate law Michaelis-Menten; recombinant; pH 9.55, 22 °C; kcat 36 ± 1 s^-1, Km(DHTGFL-pT-E-pY-VATR) 0.000528 ± 3.2e-05 M